Gal3st4 (MGI:MGI:1916254)
Organism: Mus musculus
Type: Gene Ontology causal activity model

Annotated activities:
- Gal3st4 has galactose 3-O-sulfotransferase activity [GO_REF:0000008]
- Gal3st4 acts causally upstream of or within glycoprotein biosynthetic process [GO_REF:0000008]